MNXR130316: fructose-bisphosphate aldolase

Reaction: glyceraldehyde 3-phosphate + 4-Hydroxy-3-oxobutylphosphonate = [(2R,3S,4S,5R)-3,4,5-trihydroxy-5-(phosphonohydroxymethyl)oxolan-2-yl]methyl phosphate
Not balanced or not checked.
Compounds:
- glyceraldehyde 3-phosphate (MNXM1372044; chebi:17138), C3H7O6P, charge 0, SMILES O=CC(O)COP(=O)(O)O
- 4-Hydroxy-3-oxobutylphosphonate (MNXM164301; sabiorkM:26261), C4H9O5P, charge 0, SMILES O=C(CO)CCP(=O)(O)O
- [(2R,3S,4S,5R)-3,4,5-trihydroxy-5-(phosphonohydroxymethyl)oxolan-2-yl]methyl phosphate (MNXM166724; sabiorkM:26262)
EC numbers: 4.1.2.13 (fructose-bisphosphate aldolase)

The same reaction in each source database:
- SABIO-RK 11217: [(2R,3S,4S,5R)-3,4,5-trihydroxy-5-(phosphonohydroxymethyl)oxolan-2-yl]methyl phosphate = Glyceraldehyde 3-phosphate + 4-Hydroxy-3-oxobutylphosphonate
